EC 4.1.1.48: indole-3-glycerol-phosphate synthase

Other names: indoleglycerol phosphate synthetase
Class: Lyases (EC 4.-.-.-) > Carbon-carbon lyases (EC 4.1.-.-) > Carboxy-lyases (EC 4.1.1.-)
Reaction catalysed:
- 1-(2-carboxyphenylamino)-1-deoxy-D-ribulose 5-phosphate + H(+) = (1S,2R)-1-C-(indol-3-yl)glycerol 3-phosphate + CO2 + H2O
Rhea reactions: 1-(2-carboxyphenylamino)-1-deoxy-D-ribulose 5-phosphate + H(+) = (1S,2R)-1-C-(indol-3-yl)glycerol 3-phosphate + CO2 + H2O (RHEA:23476)
Comments:
- In some organisms, this enzyme is part of a multifunctional protein together with one or more components of the system for biosynthesis of tryptophan (EC 2.4.2.18, EC 4.1.3.27, EC 4.2.1.20 and EC 5.3.1.24).
Cofactors recorded on its proteins: Mg(2+) (1)
Pathways recorded on its proteins:
- Amino-acid biosynthesis; L-tryptophan biosynthesis; L-tryptophan from chorismate (452)

Swiss-Prot proteins (407 in 405 organisms):
- Acaryochloris marina (strain MBIC 11017): trpC (B0CEU2)
- Acetivibrio thermocellus (strain ATCC 27405 / DSM 1237 / JCM 9322 / NBRC 103400 / NCIMB 10682 / NRRL B-4536 / VPI 7372) (Clostridium thermocellum): trpC (A3DDS7)
- Acidithiobacillus ferrooxidans (strain ATCC 23270 / DSM 14882 / CIP 104768 / NCIMB 8455) (Ferrobacillus ferrooxidans (strain ATCC 23270)): trpC (B7JBC0)
- Acidithiobacillus ferrooxidans (strain ATCC 53993 / BNL-5-31) (Leptospirillum ferrooxidans (ATCC 53993)): trpC (B5ERI2)
- Acidovorax ebreus (strain TPSY) (Diaphorobacter sp. (strain TPSY)): trpC (B9MBS5)
- Acidovorax sp. (strain JS42): trpC (A1W2Z8)
- Acinetobacter baumannii (strain AB0057): trpC (B7I441)
- Acinetobacter baumannii (strain ACICU): trpC (B2HVE7)
- Acinetobacter baumannii (strain ATCC 17978 / DSM 105126 / CIP 53.77 / LMG 1025 / NCDC KC755 / 5377): trpC (A3M785)
- Acinetobacter baumannii (strain AYE): trpC (B0VBS1)
- Acinetobacter baumannii (strain SDF): trpC (B0VUS0)
- Acinetobacter baylyi (strain ATCC 33305 / BD413 / ADP1): trpC (P00911)
- Aeropyrum pernix (strain ATCC 700893 / DSM 11879 / JCM 9820 / NBRC 100138 / K1): trpC (Q9Y8T7)
- Afipia carboxidovorans (strain ATCC 49405 / DSM 1227 / KCTC 32145 / OM5) (Oligotropha carboxidovorans): trpC (B6JG29)
- Agrobacterium fabrum (strain C58 / ATCC 33970) (Agrobacterium tumefaciens (strain C58)): trpC (Q7CYR2)
- Albidiferax ferrireducens (strain ATCC BAA-621 / DSM 15236 / T118) (Rhodoferax ferrireducens): trpC (Q21SE8)
- Aliarcobacter butzleri (strain RM4018) (Arcobacter butzleri): trpC (A8ET36)
- Alkaliphilus metalliredigens (strain QYMF): trpC (A6TM74)
- Aquifex aeolicus (strain VF5): trpC (O67657)
- Arabidopsis thaliana (Mouse-ear cress): IGPS (P49572)
- Archaeoglobus fulgidus (strain ATCC 49558 / DSM 4304 / JCM 9628 / NBRC 100126 / VC-16): trpCD (O28668)
- Aromatoleum aromaticum (strain DSM 19018 / LMG 30748 / EbN1) (Azoarcus sp. (strain EbN1)): trpC (Q5P2G1)
- Arthrobacter sp. (strain FB24): trpC (A0JVL1)
- Aspergillus awamori (Black koji mold): trpC (P18483)
- Aspergillus nidulans (strain FGSC A4 / ATCC 38163 / CBS 112.46 / NRRL 194 / M139) (Emericella nidulans): trpC (P06531)
- Aspergillus niger: trpC (P05328)
- Azoarcus olearius: trpC (A1KAT2)
- Azorhizobium caulinodans (strain ATCC 43989 / DSM 5975 / JCM 20966 / LMG 6465 / NBRC 14845 / NCIMB 13405 / ORS 571): trpC (A8I836)
- Azospirillum brasilense: trpC (P26938)
- Azotobacter vinelandii (strain DJ / ATCC BAA-1303): trpC (C1DHY7)
- Bacillus anthracis: trpC (Q81TM0)
- Bacillus anthracis (strain A0248): trpC (C3P3T8)
- Bacillus anthracis (strain CDC 684 / NRRL 3495): trpC (C3LAW0)
- Bacillus cereus (strain 03BB102): trpC (C1ELE8)
- Bacillus cereus (strain AH187): trpC (B7I0F0)
- Bacillus cereus (strain AH820): trpC (B7JES8)
- Bacillus cereus (strain ATCC 10987 / NRS 248): trpC (Q73BQ9)
- Bacillus cereus (strain ATCC 14579 / DSM 31 / CCUG 7414 / JCM 2152 / NBRC 15305 / NCIMB 9373 / NCTC 2599 / NRRL B-3711): trpC (Q81GG7)
- Bacillus cereus (strain B4264): trpC (B7HGZ9)
- Bacillus cereus (strain G9842): trpC (B7IM74)
- Bacillus cereus (strain Q1): trpC (B9IU36)
- Bacillus cereus (strain ZK / E33L): trpC (Q63EC9)
- Bacillus licheniformis (strain ATCC 14580 / DSM 13 / JCM 2505 / CCUG 7422 / NBRC 12200 / NCIMB 9375 / NCTC 10341 / NRRL NRS-1264 / Gibson 46): trpC (Q65I33)
- Bacillus mycoides (strain KBAB4) (Bacillus weihenstephanensis): trpC (A9VJW0)
- Bacillus pumilus (Bacillus mesentericus): trpC (P18268)
- Bacillus pumilus (strain SAFR-032): trpC (A8FEK0)
- Bacillus subtilis (strain 168): trpC (P03964)
- Bacillus thuringiensis (strain Al Hakam): trpC (A0RB62)
- Bacillus thuringiensis subsp. konkukian (strain 97-27): trpC (Q6HLU6)
- Bacillus velezensis (strain DSM 23117 / BGSC 10A6 / LMG 26770 / FZB42) (Bacillus amyloliquefaciens subsp. plantarum): trpC (A7Z618)
- Bacteroides thetaiotaomicron (strain ATCC 29148 / DSM 2079 / JCM 5827 / CCUG 10774 / NCTC 10582 / VPI-5482 / E50): trpC (Q8AAD6)
- Beijerinckia indica subsp. indica (strain ATCC 9039 / DSM 1715 / NCIMB 8712): trpC (B2IKL7)
- Beutenbergia cavernae (strain ATCC BAA-8 / DSM 12333 / CCUG 43141 / JCM 11478 / NBRC 16432 / NCIMB 13614 / HKI 0122): trpC (C5BV85)
- Bordetella avium (strain 197N): trpC (Q2KU99)
- Bordetella bronchiseptica (strain ATCC BAA-588 / NCTC 13252 / RB50) (Alcaligenes bronchisepticus): trpC (Q7WEK6)
- Bordetella parapertussis (strain 12822 / ATCC BAA-587 / NCTC 13253): trpC (Q7W387)
- Bordetella pertussis (strain Tohama I / ATCC BAA-589 / NCTC 13251): trpC (Q7VU67)
- Bordetella petrii (strain ATCC BAA-461 / DSM 12804 / CCUG 43448 / CIP 107267 / Se-1111R): trpC (A9HY11)
- Bradyrhizobium diazoefficiens (strain JCM 10833 / BCRC 13528 / IAM 13628 / NBRC 14792 / USDA 110): trpC (P94327)
- Bradyrhizobium sp. (strain BTAi1 / ATCC BAA-1182): trpC (A5EK25)
- Bradyrhizobium sp. (strain ORS 278): trpC (A4YVD6)
- Brucella abortus (strain 2308): trpC (Q2YRR4)
- Brucella abortus (strain S19): trpC (B2S5Z1)
- Brucella abortus biovar 1 (strain 9-941): trpC (Q57CZ8)
- Brucella anthropi (strain ATCC 49188 / DSM 6882 / CCUG 24695 / JCM 21032 / LMG 3331 / NBRC 15819 / NCTC 12168 / Alc 37) (Ochrobactrum anthropi): trpC (A6X0L0)
- Brucella canis (strain ATCC 23365 / NCTC 10854 / RM-666): trpC (A9M5F4)
- Brucella melitensis biotype 1 (strain ATCC 23456 / CCUG 17765 / NCTC 10094 / 16M): trpC (P66988)
- Brucella melitensis biotype 2 (strain ATCC 23457): trpC (C0RJB1)
- Brucella ovis (strain ATCC 25840 / 63/290 / NCTC 10512): trpC (A5VQR5)
- Brucella suis (strain ATCC 23445 / NCTC 10510): trpC (B0CGT9)
- Brucella suis biovar 1 (strain 1330): trpC (P66989)
- Buchnera aphidicola subsp. Acyrthosiphon pisum (strain APS) (Acyrthosiphon pisum symbiotic bacterium): trpC (P57366)
- Buchnera aphidicola subsp. Baizongia pistaciae (strain Bp): trpC (P59459)
- Buchnera aphidicola subsp. Diuraphis noxia: trpC (O68427)
- Buchnera aphidicola subsp. Schizaphis graminum (strain Sg): trpC (P42393)
- Buchnera aphidicola subsp. Schlechtendalia chinensis: trpC (Q44603)
- Burkholderia ambifaria (strain ATCC BAA-244 / DSM 16087 / CCUG 44356 / LMG 19182 / AMMD) (Burkholderia cepacia (strain AMMD)): trpC (Q0BIM8)
- Burkholderia ambifaria (strain MC40-6): trpC (B1YSF5)
- Burkholderia cenocepacia (strain HI2424): trpC (A0K458)
- Burkholderia lata (strain ATCC 17760 / DSM 23089 / LMG 22485 / NCIMB 9086 / R18194 / 383): trpC (Q39JZ7)
- Burkholderia mallei (strain ATCC 23344): trpC (Q62DD0)
- Burkholderia mallei (strain NCTC 10229): trpC (A2RYI3)
- Burkholderia mallei (strain NCTC 10247): trpC (A3MFQ4)
- Burkholderia mallei (strain SAVP1): trpC (A1UWA0)
- Burkholderia multivorans (strain ATCC 17616 / 249): trpC (A9AJ43)
- Burkholderia orbicola (strain AU 1054): trpC (Q1BSD2)
- Burkholderia orbicola (strain MC0-3): trpC (B1JUU5)
- Burkholderia pseudomallei (strain 1106a): trpC (A3NZP6)
- Burkholderia pseudomallei (strain 1710b): trpC (Q3JNB0)
- Burkholderia pseudomallei (strain 668): trpC (A3NDZ3)
- Burkholderia pseudomallei (strain K96243): trpC (Q63QH0)
- Burkholderia thailandensis (strain ATCC 700388 / DSM 13276 / CCUG 48851 / CIP 106301 / E264): trpC (Q2SUI0)
- Burkholderia vietnamiensis (strain G4 / LMG 22486) (Burkholderia cepacia (strain R1808)): trpC (A4JB67)
- Caldanaerobacter subterraneus subsp. tengcongensis (strain DSM 15242 / JCM 11007 / NBRC 100824 / MB4) (Thermoanaerobacter tengcongensis): trpC (Q8R9M7)
- Campylobacter concisus (strain 13826): trpC (A8Z6K1)
- Campylobacter curvus (strain 525.92): trpC (A7GYQ7)
- Campylobacter fetus subsp. fetus (strain 82-40): trpC (A0RNN3)
- Campylobacter hominis (strain ATCC BAA-381 / DSM 21671 / CCUG 45161 / LMG 19568 / NCTC 13146 / CH001A): trpC (A7I2Y2)
- Campylobacter jejuni (strain RM1221): trpC (Q5HVR3)
- Campylobacter jejuni subsp. doylei (strain ATCC BAA-1458 / RM4099 / 269.97): trpC (A7H4P0)
- Campylobacter jejuni subsp. jejuni serotype O:2 (strain ATCC 700819 / NCTC 11168): trpC (Q9PI11)
- Campylobacter jejuni subsp. jejuni serotype O:23/36 (strain 81-176): trpC (A1VYK3)
- Campylobacter jejuni subsp. jejuni serotype O:6 (strain 81116 / NCTC 11828): trpC (A8FKS2)
- Carboxydothermus hydrogenoformans (strain ATCC BAA-161 / DSM 6008 / Z-2901): trpC (Q3ABS1)
- Caulobacter sp. (strain K31): trpC (B0SYZ4)
- Caulobacter vibrioides (strain ATCC 19089 / CIP 103742 / CB 15) (Caulobacter crescentus): trpC (Q9A727)
- Caulobacter vibrioides (strain NA1000 / CB15N) (Caulobacter crescentus): trpC (B8GWP9)
- Cereibacter sphaeroides (strain ATCC 17023 / DSM 158 / JCM 6121 / CCUG 31486 / LMG 2827 / NBRC 12203 / NCIMB 8253 / ATH 2.4.1.) (Rhodobacter sphaeroides): trpC (Q9ZFA7)
- Cereibacter sphaeroides (strain ATCC 17025 / ATH 2.4.3) (Rhodobacter sphaeroides): trpC (A4WX67)
- Cereibacter sphaeroides (strain ATCC 17029 / ATH 2.4.9) (Rhodobacter sphaeroides): trpC (A3PHK7)
- Cereibacter sphaeroides (strain KD131 / KCTC 12085) (Rhodobacter sphaeroides): trpC (B9KMV0)
- Chelativorans sp. (strain BNC1): trpC (Q11HU1)
- Chlorobaculum parvum (strain DSM 263 / NCIMB 8327) (Chlorobium vibrioforme subsp. thiosulfatophilum): trpC (B3QLY7)
- Chlorobaculum tepidum (strain ATCC 49652 / DSM 12025 / NBRC 103806 / TLS) (Chlorobium tepidum): trpC (Q8KBW1)
- Chlorobium chlorochromatii (strain CaD3): trpC (Q3AU73)
- Chlorobium limicola (strain DSM 245 / NBRC 103803 / 6330): trpC (B3EG28)
- Chlorobium luteolum (strain DSM 273 / BCRC 81028 / 2530) (Pelodictyon luteolum): trpC (Q3B2C7)
- Chlorobium phaeobacteroides (strain DSM 266 / SMG 266 / 2430): trpC (A1BDW1)
- Chlorobium phaeovibrioides (strain DSM 265 / 1930) (Prosthecochloris vibrioformis (strain DSM 265)): trpC (A4SG41)
- Chloroherpeton thalassium (strain ATCC 35110 / GB-78): trpC (B3QZD6)
- Chromobacterium violaceum (strain ATCC 12472 / DSM 30191 / JCM 1249 / CCUG 213 / NBRC 12614 / NCIMB 9131 / NCTC 9757 / MK): trpC (Q7NUI6)
- Clostridium acetobutylicum (strain ATCC 824 / DSM 792 / JCM 1419 / IAM 19013 / LMG 5710 / NBRC 13948 / NRRL B-527 / VKM B-1787 / 2291 / W): trpC (Q97EF3)
- Clostridium kluyveri (strain ATCC 8527 / DSM 555 / NBRC 12016 / NCIMB 10680 / K1): trpC (A5N7N8)
- Clostridium kluyveri (strain NBRC 12016): trpC (B9E149)
- Cochliobolus heterostrophus (Southern corn leaf blight fungus) (Bipolaris maydis): TRP1 (Q92411)
- Corynebacterium glutamicum (strain ATCC 13032 / DSM 20300 / JCM 1318 / BCRC 11384 / CCUG 27702 / LMG 3730 / NBRC 12168 / NCIMB 10025 / NRRL B-2784 / 534): trpC (P06560)
- Crocosphaera subtropica (strain ATCC 51142 / BH68) (Cyanothece sp. (strain ATCC 51142)): trpC (B1WQE4)
- Cryptococcus deneoformans (strain B-3501A) (Cryptococcus neoformans var. neoformans serotype D): TRP1 (P0CN87)
- Cryptococcus deneoformans (strain JEC21 / ATCC MYA-565) (Cryptococcus neoformans var. neoformans serotype D): TRP1 (P0CN86)
- Cryptococcus neoformans (strain H99 / ATCC 208821 / CBS 10515 / FGSC 9487) (Cryptococcus neoformans var. grubii serotype A): TRP1 (P27710)
- Cupriavidus necator (strain ATCC 17699 / DSM 428 / KCTC 22496 / NCIMB 10442 / H16 / Stanier 337) (Ralstonia eutropha): trpC (Q0K6I0)
- Cupriavidus pinatubonensis (strain JMP 134 / LMG 1197) (Cupriavidus necator (strain JMP 134)): trpC (Q46WU7)
- Cupriavidus taiwanensis (strain DSM 17343 / BCRC 17206 / CCUG 44338 / CIP 107171 / LMG 19424 / R1) (Ralstonia taiwanensis (strain LMG 19424)): trpC (B3R703)
- Cyanothece sp. (strain PCC 7425 / ATCC 29141): trpC (B8HP79)
- Dechloromonas aromatica (strain RCB): trpC (Q47AC7)
- Dehalococcoides mccartyi (strain ATCC BAA-2100 / JCM 16839 / KCTC 5957 / BAV1): trpC (A5FPM3)
- Dehalococcoides mccartyi (strain ATCC BAA-2266 / KCTC 15142 / 195) (Dehalococcoides ethenogenes (strain 195)): trpC (Q3Z6G5)
- Dehalococcoides mccartyi (strain CBDB1): trpC (Q3ZZ14)
- Deinococcus radiodurans (strain ATCC 13939 / DSM 20539 / JCM 16871 / CCUG 27074 / LMG 4051 / NBRC 15346 / NCIMB 9279 / VKM B-1422 / R1): trpC (Q9RUG0)
- Delftia acidovorans (strain DSM 14801 / SPH-1): trpC (A9BS06)
- Desulforamulus reducens (strain ATCC BAA-1160 / DSM 100696 / MI-1) (Desulfotomaculum reducens): trpC (A4J147)
- Desulfosudis oleivorans (strain DSM 6200 / JCM 39069 / Hxd3) (Desulfococcus oleovorans): trpC (A8ZZX0)
- Desulfotalea psychrophila (strain LSv54 / DSM 12343): trpC (Q6AMS4)
- Dichelobacter nodosus (strain VCS1703A): trpC (A5EVG3)
- Ectopseudomonas mendocina (strain ymp) (Pseudomonas mendocina): trpC (A4XZC5)
- Endomicrobium trichonymphae: trpC (B1GZC0)
- Escherichia coli (strain K12): trpC (P00909)
- Escherichia coli O157:H7: trpC (Q8X7B7)
- Exiguobacterium artemiae (strain DSM 17290 / CCUG 55495 / CIP 109462 / JCM 13490 / 255-15) (Exiguobacterium sibiricum): trpC (B1YLS2)
- Exiguobacterium sp. (strain ATCC BAA-1283 / AT1b): trpC (C4KZ66)
- Frankia alni (strain DSM 45986 / CECT 9034 / ACN14a): trpC (Q0RFX9)
- Geobacillus kaustophilus (strain HTA426): trpC (Q5KXU9)
- Geobacillus sp. (strain WCH70): trpC (C5D3D6)
- Geobacillus thermodenitrificans (strain NG80-2): trpC (A4IQ84)
- Gillisella ampelina (strain ATCC BAA-846 / DSM 112012 / S4) (Agrobacterium vitis): trpC (B9JX64)
- Gloeobacter violaceus (strain ATCC 29082 / PCC 7421): trpC (Q7NHI0)
- Haemophilus influenzae (strain ATCC 51907 / DSM 11121 / KW20 / Rd): trpC (P46451)
- Halalkalibacterium halodurans (strain ATCC BAA-125 / DSM 18197 / FERM 7344 / JCM 9153 / C-125) (Bacillus halodurans): trpC (Q9KCB2)
- Haloarcula marismortui (strain ATCC 43049 / DSM 3752 / JCM 8966 / VKM B-1809) (Halobacterium marismortui): trpC (Q5V138)
- Halobacterium salinarum (strain ATCC 700922 / JCM 11081 / NRC-1) (Halobacterium halobium): trpC (Q9HSC1)
- Haloferax volcanii (strain ATCC 29605 / DSM 3757 / JCM 8879 / NBRC 14742 / NCIMB 2012 / VKM B-1768 / DS2) (Halobacterium volcanii): trpC (P18304)
- Helicobacter pylori (strain ATCC 700392 / 26695) (Campylobacter pylori): trpC (O25867)
- Helicobacter pylori (strain J99 / ATCC 700824) (Campylobacter pylori J99): trpC (Q9ZJU8)
- Herminiimonas arsenicoxydans: trpC (A4G1P4)
- Hyphomonas neptunium (strain ATCC 15444): trpC (Q0C1A2)
- Janthinobacterium sp. (strain Marseille) (Minibacterium massiliensis): trpC (A6SUH5)
- Kineococcus radiotolerans (strain ATCC BAA-149 / DSM 14245 / SRS30216): trpC (A6WC91)
- Koribacter versatilis (strain Ellin345): trpC (Q1ISJ1)
- Lachnoclostridium phytofermentans (strain ATCC 700394 / DSM 18823 / ISDg) (Clostridium phytofermentans): trpC (A9KL43)
- Lachnospira eligens (strain ATCC 27750 / DSM 3376 / VPI C15-48 / C15-B4) (Eubacterium eligens): trpC (C4Z138)
- Lacticaseibacillus casei (Lactobacillus casei): trpC (P17217)
- Lacticaseibacillus casei (strain BL23) (Lactobacillus casei): trpC (B3W6W8)
- Lacticaseibacillus paracasei (strain ATCC 334 / BCRC 17002 / CCUG 31169 / CIP 107868 / KCTC 3260 / NRRL B-441) (Lactobacillus paracasei): trpC (Q03CY1)
- Lactiplantibacillus plantarum (strain ATCC BAA-793 / NCIMB 8826 / WCFS1) (Lactobacillus plantarum): trpC (Q88WI2)
- Lactococcus lactis subsp. cremoris (strain MG1363): trpC (A2RK21)
- Lactococcus lactis subsp. cremoris (strain SK11): trpC (Q02YB4)
- Lactococcus lactis subsp. lactis (strain IL1403) (Streptococcus lactis): trpC (Q01999)
- Laribacter hongkongensis (strain HLHK9): trpC (C1D7J7)
- Legionella pneumophila (strain Corby): trpC (A5IG82)
- Legionella pneumophila (strain Lens): trpC (Q5WY75)
- Legionella pneumophila (strain Paris): trpC (Q5X6S0)
- Legionella pneumophila subsp. pneumophila (strain Philadelphia 1 / ATCC 33152 / DSM 7513): trpC (Q5ZX99)
- Leifsonia xyli subsp. xyli (strain CTCB07): trpC (Q6AF68)
- Leptospira interrogans serogroup Icterohaemorrhagiae serovar Lai (strain 56601): trpC (Q8F7V2)
- Leptospira interrogans serogroup Icterohaemorrhagiae serovar copenhageni (strain Fiocruz L1-130): trpC (Q72NP6)
- Leptothrix cholodnii (strain ATCC 51168 / LMG 8142 / SP-6) (Leptothrix discophora (strain SP-6)): trpC (B1Y7I2)
- Leuconostoc mesenteroides subsp. mesenteroides (strain ATCC 8293 / DSM 20343 / BCRC 11652 / CCM 1803 / JCM 6124 / NCDO 523 / NBRC 100496 / NCIMB 8023 / NCTC 12954 / NRRL B-1118 / 37Y): trpC (Q03X00)
- Listeria innocua serovar 6a (strain ATCC BAA-680 / CLIP 11262): trpC (Q92B79)
- Listeria monocytogenes serotype 4a (strain HCC23): trpC (B8DHB2)
- Listeria monocytogenes serotype 4b (strain CLIP80459): trpC (C1KVS7)
- Listeria monocytogenes serotype 4b (strain F2365): trpC (Q71Z38)
- Listeria monocytogenes serovar 1/2a (strain ATCC BAA-679 / EGD-e): trpC (Q8Y6Q4)
- Listeria welshimeri serovar 6b (strain ATCC 35897 / DSM 20650 / CCUG 15529 / CIP 8149 / NCTC 11857 / SLCC 5334 / V8): trpC (A0AJ82)
- Magnetococcus marinus (strain ATCC BAA-1437 / JCM 17883 / MC-1): trpC (A0LA39)
- Mesorhizobium japonicum (strain LMG 29417 / CECT 9101 / MAFF 303099) (Mesorhizobium loti (strain MAFF 303099)): trpC (Q98ME3)
- Metallosphaera sedula (strain ATCC 51363 / DSM 5348 / JCM 9185 / NBRC 15509 / TH2): trpC (A4YHD8)
- Methanocaldococcus jannaschii (strain ATCC 43067 / DSM 2661 / JAL-1 / JCM 10045 / NBRC 100440) (Methanococcus jannaschii): trpC (Q58328)
- Methanopyrus kandleri (strain AV19 / DSM 6324 / JCM 9639 / NBRC 100938): trpC (Q8TVJ8)
- Methanothermobacter marburgensis (strain ATCC BAA-927 / DSM 2133 / JCM 14651 / NBRC 100331 / OCM 82 / Marburg) (Methanobacterium thermoautotrophicum): trpC (P26939)
- Methanothermobacter thermautotrophicus (strain ATCC 29096 / DSM 1053 / JCM 10044 / NBRC 100330 / Delta H) (Methanobacterium thermoautotrophicum): trpC (O27694)
- Methylocella silvestris (strain DSM 15510 / CIP 108128 / LMG 27833 / NCIMB 13906 / BL2): trpC (B8EJS1)
- Micrococcus luteus (strain ATCC 4698 / DSM 20030 / JCM 1464 / CCM 169 / CCUG 5858 / IAM 1056 / NBRC 3333 / NCIMB 9278 / NCTC 2665 / VKM Ac-2230) (Micrococcus lysodeikticus): trpC (C5CBK6)
- Microcystis aeruginosa (strain NIES-843 / IAM M-2473): trpC (B0JTM2)
- Mycobacterium avium (strain 104): trpC (A0QHH0)
- Mycobacterium bovis (strain ATCC BAA-935 / AF2122/97): trpC (P0A633)
- Mycobacterium bovis (strain BCG / Pasteur 1173P2): trpC (A1KJ27)
- Mycobacterium bovis (strain BCG / Tokyo 172 / ATCC 35737 / TMC 1019): trpC (C1ANN3)
- Mycobacterium leprae (strain Br4923): trpC (B8ZRB9)
- Mycobacterium leprae (strain TN): trpC (Q9X7C7)
- Mycobacterium marinum (strain ATCC BAA-535 / M): trpC (B2HQX7)
- Mycobacterium sp. (strain JLS): trpC (A3Q119)
- Mycobacterium sp. (strain KMS): trpC (A1UHJ6)
- Mycobacterium sp. (strain MCS): trpC (Q1B7H6)
- Mycobacterium tuberculosis (strain ATCC 25177 / H37Ra): trpC (A5U2W7)
- Mycobacterium tuberculosis (strain ATCC 25618 / H37Rv): trpC (P9WFX7)
- Mycobacterium tuberculosis (strain CDC 1551 / Oshkosh): trpC (P9WFX6)
- Mycobacterium ulcerans (strain Agy99): trpC (A0PP28)
- Mycobacteroides abscessus (strain ATCC 19977 / DSM 44196 / CCUG 20993 / CIP 104536 / JCM 13569 / NCTC 13031 / TMC 1543 / L948) (Mycobacterium abscessus): trpC (B1MBV4)
- Mycolicibacterium gilvum (strain PYR-GCK) (Mycobacterium gilvum (strain PYR-GCK)): trpC (A4T9N5)
- Mycolicibacterium paratuberculosis (strain ATCC BAA-968 / K-10) (Mycobacterium paratuberculosis): trpC (Q740P4)
- Mycolicibacterium smegmatis (strain ATCC 700084 / mc(2)155) (Mycobacterium smegmatis): trpC (A0QX95)
- Mycolicibacterium vanbaalenii (strain DSM 7251 / JCM 13017 / BCRC 16820 / KCTC 9966 / NRRL B-24157 / PYR-1) (Mycobacterium vanbaalenii): trpC (A1T8X3)
- Nautilia profundicola (strain ATCC BAA-1463 / DSM 18972 / AmH): trpC (B9LAF4)
- Neisseria gonorrhoeae (strain ATCC 700825 / FA 1090): trpC (Q5F645)
- Neisseria gonorrhoeae (strain NCCP11945): trpC (B4RPF1)
- Neisseria meningitidis serogroup A / serotype 4A (strain DSM 15465 / Z2491): trpC (Q9JSN4)
- Neisseria meningitidis serogroup B (strain ATCC BAA-335 / MC58): trpC (Q9K192)
- Neisseria meningitidis serogroup C / serotype 2a (strain ATCC 700532 / DSM 15464 / FAM18): trpC (A1KRV4)
- Neurospora crassa (strain ATCC 24698 / 74-OR23-1A / CBS 708.71 / DSM 1257 / FGSC 987): trp-1 (P00908)
- Nitratiruptor sp. (strain SB155-2): trpC (A6Q3P0)
- Nitrobacter hamburgensis (strain DSM 10229 / NCIMB 13809 / X14): trpC (Q1QMJ9)
- Nitrobacter winogradskyi (strain ATCC 25391 / DSM 10237 / CIP 104748 / NCIMB 11846 / Nb-255): trpC (Q3SRJ3)
- Nocardioides sp. (strain ATCC BAA-499 / JS614): trpC (A1SL44)
- Novosphingobium aromaticivorans (strain ATCC 700278 / DSM 12444 / CCUG 56034 / CIP 105152 / NBRC 16084 / F199): trpC (Q2G6R0)
- Oceanobacillus iheyensis (strain DSM 14371 / CIP 107618 / JCM 11309 / KCTC 3954 / HTE831): trpC (Q8ESU2)
- Opitutus terrae (strain DSM 11246 / JCM 15787 / PB90-1): trpC (B1ZW79)
- Paenarthrobacter aurescens (strain TC1): trpC (A1R5S7)
- Paraburkholderia phymatum (strain DSM 17167 / CIP 108236 / LMG 21445 / STM815) (Burkholderia phymatum): trpC (B2JHI8)
- Paraburkholderia phytofirmans (strain DSM 17436 / LMG 22146 / PsJN) (Burkholderia phytofirmans): trpC (B2SZ04)
- Paraburkholderia xenovorans (strain LB400): trpC (Q13TW4)
- Paracidovorax citrulli (strain AAC00-1) (Acidovorax citrulli): trpC (A1TJQ2)
- Parafrankia sp. (strain EAN1pec): trpC (A8LGR8)
- Parasynechococcus marenigrum (strain WH8102): trpC (Q7TTU3)
- Parvibaculum lavamentivorans (strain DS-1 / DSM 13023 / NCIMB 13966): trpC (A7HXZ6)
- Pasteurella multocida (strain Pm70): trpC (P57855)
- Pelodictyon phaeoclathratiforme (strain DSM 5477 / BU-1): trpC (B4SDV8)
- Penicillium chrysogenum (Penicillium notatum): trpC (P24773)
- Petrotoga mobilis (strain DSM 10674 / SJ95): trpC (A9BHQ5)
- Phanerodontia chrysosporium (White-rot fungus) (Sporotrichum pruinosum): TRPC (P25170)
- Phenylobacterium zucineum (strain HLK1): trpC (B4RBX5)
- Phycomyces blakesleeanus: trp1 (P20409)
- Phytophthora nicotianae (Potato buckeye rot agent) (Phytophthora parasitica): TRP1 (P24920)
- Pichia angusta (Yeast) (Hansenula polymorpha): P09575
- Picrophilus torridus (strain ATCC 700027 / DSM 9790 / JCM 10055 / NBRC 100828 / KAW 2/3): trpC (Q6L277)
- Polaromonas naphthalenivorans (strain CJ2): trpC (A1VTG7)
- Polaromonas sp. (strain JS666 / ATCC BAA-500): trpC (Q123F4)
- Polynucleobacter asymbioticus (strain DSM 18221 / CIP 109841 / QLW-P1DMWA-1) (Polynucleobacter necessarius subsp. asymbioticus): trpC (A4SV52)
- Polynucleobacter necessarius subsp. necessarius (strain STIR1): trpC (B1XSZ1)
- Priestia megaterium (strain ATCC 12872 / QMB1551) (Bacillus megaterium): trpC (P70937)
- Prochlorococcus marinus (strain AS9601): trpC (A2BSL8)
- Prochlorococcus marinus (strain MIT 9211): trpC (A9BBR3)
- Prochlorococcus marinus (strain MIT 9215): trpC (A8G6A7)
- Prochlorococcus marinus (strain MIT 9301): trpC (A3PED0)
- Prochlorococcus marinus (strain MIT 9303): trpC (A2CB59)
- Prochlorococcus marinus (strain MIT 9312): trpC (Q319J2)
- Prochlorococcus marinus (strain MIT 9313): trpC (Q7TV44)
- Prochlorococcus marinus (strain MIT 9515): trpC (A2BY04)
- Prochlorococcus marinus (strain NATL1A): trpC (A2C462)
- Prochlorococcus marinus (strain NATL2A): trpC (Q46JH4)
- Prochlorococcus marinus (strain SARG / CCMP1375 / SS120): trpC (Q7VAT3)
- Prochlorococcus marinus subsp. pastoris (strain CCMP1986 / NIES-2087 / MED4): trpC (Q7TU64)
- Pseudomonas aeruginosa (strain ATCC 15692 / DSM 22644 / CIP 104116 / JCM 14847 / LMG 12228 / 1C / PRS 101 / PAO1): trpC (P20577)
- Pseudomonas aeruginosa (strain LESB58): trpC (B7V609)
- Pseudomonas aeruginosa (strain UCBPP-PA14): trpC (Q02TB5)
- Pseudomonas entomophila (strain DSM 28517 / CCUG 61470 / CECT 7985 / L48): trpC (Q1IFZ9)
- Pseudomonas fluorescens (strain ATCC BAA-477 / NRRL B-23932 / Pf-5): trpC (Q4K503)
- Pseudomonas fluorescens (strain Pf0-1): trpC (Q3K5V4)
- Pseudomonas fluorescens (strain SBW25): trpC (C3K307)
- Pseudomonas paraeruginosa (strain DSM 24068 / PA7) (Pseudomonas aeruginosa (strain PA7)): trpC (A6UZF2)
- Pseudomonas putida (Arthrobacter siderocapsulatus): trpC (P20578)
- Pseudomonas putida (strain ATCC 47054 / DSM 6125 / CFBP 8728 / NCIMB 11950 / KT2440): trpC (Q88QR6)
- Pseudomonas putida (strain ATCC 700007 / DSM 6899 / JCM 31910 / BCRC 17059 / LMG 24140 / F1): trpC (A5VXL5)
- Pseudomonas putida (strain GB-1): trpC (B0KK35)
- Pseudomonas putida (strain W619): trpC (B1JE34)
- Pseudomonas savastanoi pv. phaseolicola (strain 1448A / Race 6) (Pseudomonas syringae pv. phaseolicola (strain 1448A / Race 6)): trpC (Q48NP7)
- Pseudomonas syringae pv. tomato (strain ATCC BAA-871 / DC3000): trpC (Q88A03)
- Pyrobaculum aerophilum (strain ATCC 51768 / DSM 7523 / JCM 9630 / CIP 104966 / NBRC 100827 / IM2): trpC (Q8ZYX2)
- Pyrobaculum arsenaticum (strain DSM 13514 / JCM 11321 / PZ6): trpC (A4WN19)
- Pyrobaculum neutrophilum (strain DSM 2338 / JCM 9278 / NBRC 100436 / V24Sta) (Thermoproteus neutrophilus): trpC (B1YBK5)
- Pyrococcus abyssi (strain GE5 / Orsay): trpC (Q9V1G3)
- Pyrococcus furiosus (strain ATCC 43587 / DSM 3638 / JCM 8422 / Vc1): trpC (Q8U088)
- Ralstonia nicotianae (strain ATCC BAA-1114 / GMI1000) (Ralstonia solanacearum): trpC1 (Q8XVE6), trpC2 (Q8XS01)
- Ralstonia pickettii (strain 12J): trpC (B2UDK9)
- Rhizobium etli (strain ATCC 51251 / DSM 11541 / JCM 21823 / NBRC 15573 / CFN 42): trpC (Q2K879)
- Rhizobium etli (strain CIAT 652): trpC (B3Q0L3)
- Rhizobium johnstonii (strain DSM 114642 / LMG 32736 / 3841) (Rhizobium leguminosarum bv. viciae): trpC (Q1MGE1)
- Rhizobium leguminosarum bv. trifolii (strain WSM2304): trpC (B5ZPY7)
- Rhizobium meliloti (strain 1021) (Ensifer meliloti) (Sinorhizobium meliloti): trpC (Q92PR9)
- Rhizobium rhizogenes (strain K84 / ATCC BAA-868) (Agrobacterium radiobacter): trpC (B9JFD8)
- Rhizorhabdus wittichii (strain DSM 6014 / CCUG 31198 / JCM 15750 / NBRC 105917 / EY 4224 / RW1) (Sphingomonas wittichii): trpC (A5VBA0)
- Rhodobacter capsulatus (strain ATCC BAA-309 / NBRC 16581 / SB1003): trpC (Q02584)
- Rhodococcus jostii (strain RHA1): trpC (Q0SHZ5)
- Rhodococcus opacus (strain B4): trpC (C1AT55)
- Rhodopirellula baltica (strain DSM 10527 / NCIMB 13988 / SH1): trpC (Q7UKJ7)
- Rhodopseudomonas palustris (strain BisA53): trpC (Q07NF6)
- Rhodopseudomonas palustris (strain BisB18): trpC (Q215B9)
- Rhodopseudomonas palustris (strain BisB5): trpC (Q136D2)
- Rhodopseudomonas palustris (strain HaA2): trpC (Q2IWB0)
- Rhodopseudomonas palustris (strain TIE-1): trpC (B3Q6M9)
- Rhodospirillum rubrum (strain ATCC 11170 / ATH 1.1.1 / DSM 467 / LMG 4362 / NCIMB 8255 / S1): trpC (Q2RT48)
- Rippkaea orientalis (strain PCC 8801 / RF-1) (Cyanothece sp. (strain PCC 8801)): trpC (B7K0H0)
- Roseiflexus castenholzii (strain DSM 13941 / HLO8): trpC (A7NMZ8)
- Roseiflexus sp. (strain RS-1): trpC (A5USQ4)
- Ruminiclostridium cellulolyticum (strain ATCC 35319 / DSM 5812 / JCM 6584 / H10) (Clostridium cellulolyticum): trpC (B8I0V0)
- Saccharolobus solfataricus (strain ATCC 35092 / DSM 1617 / JCM 11322 / P2) (Sulfolobus solfataricus): trpC (Q06121)
- Saccharomyces cerevisiae (strain ATCC 204508 / S288c) (Baker's yeast): TRP3 (P00937)
- Saccharopolyspora erythraea (strain ATCC 11635 / DSM 40517 / JCM 4748 / NBRC 13426 / NCIMB 8594 / NRRL 2338): trpC (A4FLL0)
- Salinibacter ruber (strain DSM 13855 / M31): trpC (Q2S1Z5)
- Salmonella typhi: trpC (Q8Z7D9)
- Salmonella typhimurium (strain LT2 / SGSC1412 / ATCC 700720): trpC (P00910)
- Schizosaccharomyces pombe (strain 972 / ATCC 24843) (Fission yeast): trp1 (Q92370)
- Shouchella clausii (strain KSM-K16) (Alkalihalobacillus clausii): trpC (Q5WGS3)
- Sinorhizobium fredii (strain NBRC 101917 / NGR234): trpC (C3MCF2)
- Sinorhizobium medicae (strain WSM419) (Ensifer medicae): trpC (A6U9C5)
- Staphylococcus aureus (strain COL): trpC (Q9RL78)
- Staphylococcus aureus (strain JH1): trpC (A6U1J2)
- Staphylococcus aureus (strain JH9): trpC (A5ISQ2)
- Staphylococcus aureus (strain MRSA252): trpC (Q6GH35)
- Staphylococcus aureus (strain MSSA476): trpC (Q6G9I9)
- Staphylococcus aureus (strain MW2): trpC (Q8NWU3)
- Staphylococcus aureus (strain Mu3 / ATCC 700698): trpC (A7X234)
- Staphylococcus aureus (strain Mu50 / ATCC 700699): trpC (P66990)
- Staphylococcus aureus (strain N315): trpC (P66991)
- Staphylococcus aureus (strain NCTC 8325 / PS 47): trpC (Q2FYR6)
- Staphylococcus aureus (strain Newman): trpC (A6QGS2)
- Staphylococcus aureus (strain USA300 / TCH1516): trpC (A8Z242)
- Staphylococcus aureus (strain USA300): trpC (Q2FH66)
- Staphylococcus aureus (strain bovine RF122 / ET3-1): trpC (Q2YXU9)
- Staphylococcus epidermidis (strain ATCC 12228 / FDA PCI 1200): trpC (Q8CPB2)
- Staphylococcus epidermidis (strain ATCC 35984 / DSM 28319 / BCRC 17069 / CCUG 31568 / BM 3577 / RP62A): trpC (Q5HPH2)
- Staphylococcus haemolyticus (strain JCSC1435): trpC (Q4L677)
- Staphylococcus saprophyticus subsp. saprophyticus (strain ATCC 15305 / DSM 20229 / NCIMB 8711 / NCTC 7292 / S-41): trpC (Q49XH6)
- Stenotrophomonas maltophilia (strain K279a): trpC (B2FKL1)
- Stenotrophomonas maltophilia (strain R551-3): trpC (B4SLE8)
- Streptococcus gordonii (strain Challis / ATCC 35105 / BCRC 15272 / CH1 / DL1 / V288): trpC (A8AW03)
- Streptococcus mutans serotype c (strain ATCC 700610 / UA159): trpC (Q8DVF5)
- Streptococcus pneumoniae (strain 70585): trpC (C1C968)
- Streptococcus pneumoniae (strain ATCC 700669 / Spain 23F-1): trpC (B8ZN61)
- Streptococcus pneumoniae (strain ATCC BAA-255 / R6): trpC (Q8DNM6)
- Streptococcus pneumoniae (strain CGSP14): trpC (B2ISS3)
- Streptococcus pneumoniae (strain Hungary19A-6): trpC (B1I7S9)
- Streptococcus pneumoniae (strain JJA): trpC (C1CG44)
- Streptococcus pneumoniae (strain P1031): trpC (C1CMD5)
- Streptococcus pneumoniae (strain Taiwan19F-14): trpC (C1CT53)
- Streptococcus pneumoniae serotype 19F (strain G54): trpC (B5E7M5)
- Streptococcus pneumoniae serotype 2 (strain D39 / NCTC 7466): trpC (Q04IY7)
- Streptococcus pneumoniae serotype 4 (strain ATCC BAA-334 / TIGR4): trpC (Q97P30)
- Streptococcus sanguinis (strain SK36): trpC (A3CLL9)
- Streptococcus thermophilus (strain ATCC BAA-250 / LMG 18311): trpC (Q5M348)
- Streptococcus thermophilus (strain ATCC BAA-491 / LMD-9): trpC (Q03JB9)
- Streptococcus thermophilus (strain CNRZ 1066): trpC (Q5LYI5)
- Streptomyces avermitilis (strain ATCC 31267 / DSM 46492 / JCM 5070 / NBRC 14893 / NCIMB 12804 / NRRL 8165 / MA-4680): trpC (Q82A84)
- Streptomyces coelicolor (strain ATCC BAA-471 / A3(2) / M145): trpC1 (O68814), trpC2 (Q9Z4X0)
- Streptomyces griseus subsp. griseus (strain JCM 4626 / CBS 651.72 / NBRC 13350 / KCC S-0626 / ISP 5235): trpC (B1W0N8)
- Stutzerimonas stutzeri (strain A1501) (Pseudomonas stutzeri): trpC (A4VHK1)
- Sulfolobus acidocaldarius (strain ATCC 33909 / DSM 639 / JCM 8929 / NBRC 15157 / NCIMB 11770): trpC (Q4J8X3)
- Sulfurimonas denitrificans (strain ATCC 33889 / DSM 1251) (Thiomicrospira denitrificans (strain ATCC 33889 / DSM 1251)): trpC (Q30SM1)
- Sulfurisphaera tokodaii (strain DSM 16993 / JCM 10545 / NBRC 100140 / 7) (Sulfolobus tokodaii): trpC (Q972A1)
- Synechococcus elongatus (strain ATCC 33912 / PCC 7942 / FACHB-805) (Anacystis nidulans R2): trpC (Q8KPR4)
- Synechococcus sp. (strain ATCC 27144 / PCC 6301 / SAUG 1402/1) (Anacystis nidulans): trpC (Q5N575)
- Synechococcus sp. (strain CC9311): trpC (Q0IC57)
- Synechococcus sp. (strain CC9605): trpC (Q3AL94)
- Synechococcus sp. (strain CC9902): trpC (Q3AV87)
- Synechococcus sp. (strain RCC307): trpC (A5GRL0)
- Synechococcus sp. (strain WH7803): trpC (A5GMK4)
- Synechocystis sp. (strain ATCC 27184 / PCC 6803 / Kazusa): trpC (Q55508)
- Syntrophobacter fumaroxidans (strain DSM 10017 / MPOB): trpC (A0LJ58)
- Thermoanaerobacter pseudethanolicus (strain ATCC 33223 / 39E) (Clostridium thermohydrosulfuricum): trpC (B0K8T4)
- Thermoanaerobacter sp. (strain X514): trpC (B0K2U1)
- Thermobifida fusca (strain YX): trpC (Q47QR5)
- Thermococcus kodakarensis (strain ATCC BAA-918 / JCM 12380 / KOD1) (Pyrococcus kodakaraensis (strain KOD1)): trpC (Q9YGB5)
- Thermoplasma acidophilum (strain ATCC 25905 / DSM 1728 / JCM 9062 / NBRC 15155 / AMRC-C165): trpC (Q9HK02)
- Thermoplasma volcanium (strain ATCC 51530 / DSM 4299 / JCM 9571 / NBRC 15438 / GSS1): trpC (Q979V9)
- Thermotoga maritima (strain ATCC 43589 / DSM 3109 / JCM 10099 / NBRC 100826 / MSB8): trpC (Q56319)
- Thiobacillus denitrificans (strain ATCC 25259 / T1): trpC (Q3SGS2)
- Trichodesmium erythraeum (strain IMS101): trpC (Q10ZM7)
- Variovorax paradoxus (strain S110): trpC (C5CKE4)
- Verminephrobacter eiseniae (strain EF01-2): trpC (A1WH73)
- Vibrio cholerae serotype O1 (strain ATCC 39315 / El Tor Inaba N16961): trpCF (Q9KST5)
- Vibrio parahaemolyticus serotype O3:K6 (strain RIMD 2210633): trpC (P22098)
- Wolinella succinogenes (strain ATCC 29543 / DSM 1740 / CCUG 13145 / JCM 31913 / LMG 7466 / NCTC 11488 / FDC 602W) (Vibrio succinogenes): trpC (Q7M831)
- Xanthobacter versatilis: trpC (A7INK2)
- Xanthomonas campestris pv. campestris (strain 8004): trpC (Q4UZF8)
- Xanthomonas campestris pv. campestris (strain ATCC 33913 / DSM 3586 / NCPPB 528 / LMG 568 / P 25): trpC (Q8PD70)
- Xanthomonas citri pv. citri (strain 306): trpC (Q8PQ47)
- Xanthomonas euvesicatoria pv. vesicatoria (strain 85-10) (Xanthomonas campestris pv. vesicatoria): trpC (Q3BYB5)
- Xanthomonas oryzae pv. oryzae (strain MAFF 311018): trpC (Q2NYD7)
- Xanthomonas oryzae pv. oryzae (strain PXO99A): trpC (B2SL03)
- Xylella fastidiosa (strain 9a5c): trpC (Q9PGT5)
- Xylella fastidiosa (strain M12): trpC (B0U1P0)
- Xylella fastidiosa (strain M23): trpC (B2I6S5)
- Xylella fastidiosa (strain Temecula1 / ATCC 700964): trpC (Q87EX2)
- Yersinia pestis: trpC (Q8ZEG8)
- Zymomonas mobilis subsp. mobilis (strain ATCC 31821 / ZM4 / CP4): trpC (Q5NQ36)
- Zymomonas mobilis subsp. pomaceae (strain ATCC 29192 / DSM 22645 / JCM 10191 / CCUG 17912 / NBRC 13757 / NCIMB 11200 / NRRL B-4491 / Barker I): trpC (Q9XBM3)
